Organism: Homo sapiens
Source: DisGeNet, disease

Members (2):
- COL7A1, MMP1

Category: Epidermolysis Bullosa Dystrophica Inversa, Autosomal Recessive